L-threonine degradation via oxydo-reductase pathway in Shigella sonnei (strain Ss046)

Class: Amino-acid degradation

Sub-pathway: glycine from L-threonine
Step 1 of 2: L-threonine 3-dehydrogenase, gene tdh (SSON_3788), UniProt Q3YVY1, EC 1.1.1.103
  L-threonine + NAD(+) = (2S)-2-amino-3-oxobutanoate + NADH + H(+) [RHEA:13161]
  Cofactors: Zn(2+)
  Location: Cytoplasm
  Function: Catalyzes the NAD(+)-dependent oxidation of L-threonine to 2-amino-3-ketobutyrate.
  Evidence for the pathway: by sequence model
